# secreted
Organism: Homo sapiens
Source: CellPhoneDB, secreted class

Members (241):
- ADGRE5, AGRN, AGRP, AGT, ALB, ALCAM, ANGPT1, ANGPT2, ANGPT4, ANXA1, APOA1, APOA2, APOB, APOE, ASIP, B2M, C1QL1, C1QL2, C1QL3, C1QL4, C3, C4A, C5, CBLN1, CD200R1, CD209, CD40, CD55, CD6, CD8A, CD8B, CEACAM1, CEL, CFC1, CGB7, CHL1, CLEC4M, CLU, COL10A1, COL11A1, COL11A2, COL12A1, COL14A1, COL15A1, COL16A1, COL17A1, COL18A1, COL19A1, COL1A1, COL1A2
- COL20A1, COL21A1, COL22A1, COL24A1, COL26A1, COL27A1, COL28A1, COL2A1, COL3A1, COL4A1, COL4A2, COL4A3, COL4A4, COL4A5, COL4A6, COL5A1, COL5A2, COL5A3, COL6A1, COL6A2, COL6A3, COL6A5, COL6A6, COL7A1, COL8A1, COL8A2, COL9A1, COL9A2, COL9A3, CRLF2, CSF2RA, CSF3R, CTSG, DAG1, DBH, DHH, DKK1, DKK2, DPP4, DSCAM, EDN1, EDN2, EDN3, EFNA1, EFNA4, EGFR, EPHA3, EPHB6, EPOR, ERBB3
- ERVH48-1, F10, F2, FAS, FCER2, FGA, FGB, FGG, FGL1, FLT1, FLT4, FN1, FRZB, GAS6, GFRA4, GHR, GHRH, GPC3, GPR15LG, GRP, HCRT, HHIP, ICAM4, ICOS, IFNAR2, IGFBP3, IHH, JAM3, KDR, KISS1, KNG1, LAMA2, LAMA3, LAMC1, LCN2, LEP, LEPR, LGALS3, LIFR, LILRB1, LRP8, MMP2, MST1, MT-RNR2, NCAM1, NDP, NECTIN1, NECTIN4, NELL2, NMB
- NMS, NMU, NPB, NPS, NPW, NRCAM, NTN1, NTN4, NTS, OLR1, OMD, PDCD1LG2, PDYN, PENK, PI16, PIGR, PILRA, PLA2G2A, PLAU, PLAUR, PLG, PLXNB1, PNOC, PPIA, PRLR, PROC, PROK2, PSAP, PTGDS, PTH2, PTPRZ1, PVR, QRFP, RAET1E, RAET1G, RARRES2, RBP4, RELN, REN, RNASET2, RSPO1, RSPO2, RSPO3, RSPO4, SAA1, SDC1, SDC2, SEMA3A, SEMA3C, SEMA3E
- SEMA3F, SFRP1, SFRP2, SFRP4, SFRP5, SFTPD, SHH, SIGLEC1, SIGLEC10, SLIT1, SLIT2, SORL1, SOSTDC1, TAC1, TAC3, TAFA1, TAFA4, TAFA5, TEK, TF, TFRC, TGFBR3, TGM2, TNC, TNFRSF11B, TNFRSF18, TNFRSF1A, TNFRSF1B, TNFRSF25, TNFRSF6B, TREM2, TULP1, ULBP2, VASN, VTN, VWF, WIF1, WNT10A, WNT8B, WNT9A, WNT9B